MNXR134724: S-adenosyl-L-methionine:tetracenomycin-E O-methyltransferase

Reaction: tetracenomycin A2 (MNXM5942) = tetracenomycin E (MNXM7796)
Not balanced or not checked.
EC numbers: 2.1.1.-

The same reaction in each source database:
- ModelSEED rxn04535 (S-adenosyl-L-methionine:tetracenomycin-E O-methyltransferase; R06703): Tetracenomycin E = Tetracenomycin A2
